Organism: Mus musculus

Ligands in cell-cell communication lists:
1. Lama1 (Laminin subunit alpha-1): listed by CellChatDB v2, LIANA mouse consensus; LAMININ signalling; ecm-receptor; KEGG: mmu04512
2. Lama2 (Laminin subunit alpha-2): listed by CellChatDB v2, LIANA mouse consensus; LAMININ signalling; ecm-receptor; KEGG: mmu04512
3. Lama3 (Laminin subunit alpha-3): listed by CellChatDB v2, LIANA mouse consensus; LAMININ signalling; ecm-receptor; KEGG: mmu04512
4. Lama4 (Laminin subunit alpha-4): listed by CellChatDB v2, LIANA mouse consensus; LAMININ signalling; ecm-receptor; KEGG: mmu04512
5. Lama5 (Laminin subunit alpha-5): listed by CellChatDB v2, LIANA mouse consensus; LAMININ signalling; ecm-receptor; KEGG: mmu04512
6. Lamb1 (Laminin subunit beta-1): listed by CellChatDB v2, LIANA mouse consensus; LAMININ signalling; ecm-receptor; KEGG: mmu04512
7. Lamb2 (Laminin subunit beta-2): listed by CellChatDB v2, LIANA mouse consensus; LAMININ signalling; ecm-receptor; KEGG: mmu04512
8. Lamb3 (Laminin subunit beta-3): listed by CellChatDB v2, LIANA mouse consensus; LAMININ signalling; ecm-receptor; KEGG: mmu04512
9. Lamc1 (Laminin subunit gamma-1): listed by CellChatDB v2, LIANA mouse consensus; LAMININ signalling; ecm-receptor; KEGG: mmu04512
10. Lamc2 (Laminin subunit gamma-2): listed by CellChatDB v2, LIANA mouse consensus; LAMININ signalling; ecm-receptor; KEGG: mmu04512
11. Lamc3 (Laminin subunit gamma-3): listed by CellChatDB v2, LIANA mouse consensus; LAMININ signalling; ecm-receptor; KEGG: mmu04512
12. Mdk (Midkine): listed by CellChatDB v2, LIANA mouse consensus; MK signalling; secreted signaling; PMID 28356350
13. Cyr61: listed by Baccin 2020; ecm ligand; curators' verdict: correct; PMID 16988024
14. Lam|Lama5|Lamb1|Lamc2: listed by Baccin 2020; ecm ligand; curators' verdict: correct; PMID 16988024
15. Thbs: listed by Baccin 2020; ecm ligand; curators' verdict: correct; PMID 16988024

Receptor: Itga6+Itgb1